Caption: Schematic representation of GS2 emergence hypotheses: (a) two‐event hypothesis; (b) single‐event hypothesis. (c) Simplified metabolic pathways in a photosynthetic cell in which ammonium assimilation is catalyzed by GS1a. (d) Metabolic pathway of a photosynthetic cell in which ammonium assimilation is catalyzed by GS2. GS, glutamine synthetase; Fd‐GOGAT, ferredoxin‐dependent glutamate synthase; NR, nitrate reductase; NiR, nitrite reductase. [Colour figure can be viewed at wileyonlinelibrary.com]
Paper: A revised view on the evolution of glutamine synthetase isoenzymes in plants. José Miguel Valderrama‐Martín, et al. Plant J. 2022 May;110(4):946-960. PMC9310647, F6
Pathway figure: Revised view on the evolution of glutamine synthetase isoenzymes in plants
